Pathway figure: CpxRA two-component signal transduction system ()
Paper: Development and Validation of a High-Throughput Cell-Based Screen To Identify Activators of a Bacterial Two-Component Signal Transduction System. Julia J. van Rensburg, et al. Antimicrob Agents Chemother. 2015 Jul;59(7):3789-3799. PMC4468680, F1

Caption: CpxRA two-component signal transduction system (). In response to membrane stress, CpxP dissociates from CpxA. CpxA phosphorylates on a conserved histidine residue and donates a phosphate group to a conserved aspartic acid residue on CpxR (pathway 1, left). A PcpxP-lacZ transcriptional fusion serves as a reporter for CpxR activity. In response to glucose, CpxR can accept phosphoryl groups from acetyl phosphate (AcP), and transcription requires the acetylation of RNA polymerase (RNAP) and YfiQ (pathway 2, right) (). Compounds that activate CpxRA might target CpxP, NlpE, CpxA, CpxR, or YfiQ ().
